# IMPDH1
Organism: Homo sapiens
Identifier: P20839
Protein name: Inosine-5'-monophosphate dehydrogenase 1

Regulation collected from pathway and interaction resources:
1. MYC (Myc proto-oncogene protein) activates IMPDH1 [SPIKE; PMID 17093053]
2. MYC (Myc proto-oncogene protein) induces transcription of IMPDH1 [Pavlidis2021, SIGNOR; PMID 18628958]
3. hsa-miR-19a targets the mRNA of IMPDH1 [miRTarBase; PMID 22952885]
4. Small molecules without a cited paper, each acts on IMPDH1: 126941, 2723601, 667490 [CancerDrugsDB]
5. Binding partners, no direction known: IMPDH1 [DIP, HINT, HuRI; PMID 23643948, 35013599, 38323936]; IMPDH2 [HINT, HuRI; PMID 33961781]

Intercellular roles and location: extracellular, intracellular, receptor
SIGNOR pathways: Nucleotide Biosynthesis